Reaction: ATP:(R)-glycerate 2-phosphotransferase
KEGG reaction R08572

[Equation]
D-Glycerate + ATP <=> 2-Phospho-D-glycerate + ADP

[Compounds]
  ATP (C00002, C10H16N5O13P3)
  ADP (C00008, C10H15N5O10P2)
  D-Glycerate (C00258, C3H6O4)
  2-Phospho-D-glycerate (C00631, C3H7O7P)

[Substrate-product pairs]
  ATP / ADP (RC00002)
  D-Glycerate / 2-Phospho-D-glycerate (RC00428)

[Pathways]
  Pentose phosphate pathway (map00030)
  Glycine, serine and threonine metabolism (map00260)
  Glycerolipid metabolism (map00561)
  Glyoxylate and dicarboxylate metabolism (map00630)
  Methane metabolism (map00680)
  Metabolic pathways (map01100)
  Biosynthesis of secondary metabolites (map01110)
  Microbial metabolism in diverse environments (map01120)
  Carbon metabolism (map01200)

[Modules]
  Formaldehyde assimilation, serine pathway (M00346)

[Enzymes]
  glycerate 2-kinase (EC 2.7.1.165)

[Orthologs]
  glycerate 2-kinase (glxK, garK, K00865): E. coli glxK, garK
  glycerate 2-kinase (gck, gckA, K11529): human GLYCTK
